MIBiG BGC0000066: geldanamycin

Organism: Streptomyces hygroscopicus var. geldanus NRRL 3602 (NCBI taxon 1912)
Biosynthetic class: PKS
Locus: AY179507.1. Evidence linking the locus to the compound: Gene expression correlated with compound production [doi:10.1016/S0378-1097(02)01148-5]
Annotation: completeness unknown, quality questionable.

Compounds
- geldanamycin: C29H40N2O9, 560.2734 Da; SMILES CO[C@H]1C[C@H](C)CC2=C(OC)C(=O)C=C(NC(=O)\C(C)=C\C=C/[C@H](OC)[C@@H](CC(N)=O)\C(C)=C\[C@H](C)[C@H]1O)C2=O; bioactivity: Cytotoxicity; structure evidence: NMR [url:https://www.jstage.jst.go.jp/article/antibiotics1968/23/9/23_9_442/_article/-char/ja/]; Mass spectrometry [doi:10.1039/C4SC01136H]; database ids npatlas:NPA019914, pubchem:5288382

Genes, in cluster order
- AAO06909.1: similar to predicted RhtB family transporters. predicted role: transport
- AAO06910.1: putative secreted protein
- AAO06911.1: putative hydrolase. predicted role: biosynthetic, additional; domain order Thioesterase
- AAO06912.1: putative transcriptional regulator. predicted role: regulatory
- AAO06913.1: putative transcriptional regulator. predicted role: regulatory
- gdmL (AAO06914.1): GdmL. predicted role: biosynthetic, additional
- gdmX (AAO06915.1): GdmX
- gdmAI (AAO06916.1): GdmAI. predicted role: biosynthetic; domain order CAL_domain - PKS_KR - ACP - PKS_KS(Modular-KS) - PKS_AT - PKS_DH - PKS_ER - PKS_KR - PKS_PP - PKS_KS(Modular-KS) - PKS_AT - PKS_DH - PKS_ER - PKS_KR - PKS_PP - PKS_KS(Modular-KS) - PKS_AT - PKS_KR - PKS_PP - PKS_Docking_Cterm
- gdmAII (AAO06917.1): GdmAII. predicted role: biosynthetic; domain order PKS_Docking_Nterm - PKS_KS(Modular-KS) - PKS_AT - PKS_DH - PKS_KR - PKS_PP - PKS_KS(Modular-KS) - PKS_AT - PKS_KR - ACP - PKS_Docking_Cterm
- gdmAIII (AAO06918.1): GdmAIII. predicted role: biosynthetic; domain order PKS_KS(Modular-KS) - PKS_AT - PKS_DH - PKS_ER - PKS_KR - PKS_PP - PKS_KS(Modular-KS) - PKS_AT - PKS_DH - PKS_KR - PKS_PP
- gdmF (AAO06919.1): GdmF
- gdmM (AAO06920.1): GdmM. predicted role: biosynthetic, additional
- gdmN (AAO06921.1): GdmN. predicted role: biosynthetic, additional; domains Carbam_trans_N
- gdmH (AAO06922.1): GdmH. predicted role: biosynthetic, additional; domain order FkbH
- gdmI (AAO06923.1): GdmI. predicted role: biosynthetic, additional; domains Acyl-CoA_dh_N, Acyl-CoA_dh_M, Acyl-CoA_dh_1
- gdmJ (AAO06924.1): GdmJ. predicted role: biosynthetic, additional; domain order PP-binding
- gdmK (AAO06925.1): GdmK. predicted role: biosynthetic, additional
- gdmG (AAO06926.1): GdmG. predicted role: biosynthetic, additional; domains Methyltransf_3, PCMT
- gdmRII (AAO06927.1): GdmRII. predicted role: regulatory
- gdmO (AAO06928.1): GdmO. predicted role: biosynthetic, additional; domains Fe-ADH, DHQ_synthase
- gdmP (AAO06929.1): GdmP. predicted role: biosynthetic, additional; domains p450
- gdmRI (AAO06930.1): GdmRI. predicted role: regulatory
- AAO06931.1: putative hydrolase. predicted role: biosynthetic, additional

References: doi:10.1016/S0378-1097(02)01148-5, url:https://www.jstage.jst.go.jp/article/antibiotics1968/23/9/23_9_442/_article/-char/ja/, doi:10.1039/C4SC01136H, doi:10.1021/acs.jmedchem.4c01048